MNXR200031: reaction in the MetaNetX namespace

Reaction: 20-hydroxy prostaglandin E2 (MNXM35494) + an oxidized flavin (MNXM729100) + H2O (WATER) = prostaglandin E2 (MNXM661) + a reduced flavin (MNXM728238) + O2 (MNXM735438)
Not balanced or not checked.
EC numbers: 1.14.14

The same reaction in each source database:
- MetaCyc RXN-23412: prostaglandin E2 + dioxygen + a reduced [NADPH-hemoprotein reductase] => 20-hydroxyprostaglandin E2 + H2O + an oxidized [NADPH-hemoprotein reductase]
